4-aminobutyrate aminotransferase / (S)-3-amino-2-methylpropionate transaminase
KEGG ortholog K13524
Symbol: ABAT
EC: 2.6.1.19, 2.6.1.22

[Reactions catalysed]
beta-Alanine + 2-Oxoglutarate <=> 3-Oxopropanoate + L-Glutamate (R00908)
4-Aminobutanoate + 2-Oxoglutarate <=> Succinate semialdehyde + L-Glutamate (R01648)
L-3-Aminoisobutanoate + 2-Oxoglutarate <=> (S)-Methylmalonate semialdehyde + L-Glutamate (R04188)

[Pathways]
Alanine, aspartate and glutamate metabolism (map00250)
Valine, leucine and isoleucine degradation (map00280)
beta-Alanine metabolism (map00410)
Propanoate metabolism (map00640)
Butanoate metabolism (map00650)
Metabolic pathways (map01100)
Microbial metabolism in diverse environments (map01120)
GABAergic synapse (map04727)

[Modules]
GABA (gamma-Aminobutyrate) shunt (M00027)

[Diseases]
GABA-transaminase deficiency (H01257)

[Functional classification]
KEGG Orthology (KO) > Brite Hierarchies > Protein families: metabolism > Amino acid related enzymes
Enzymes > 2. Transferases > 2.6  Transferring nitrogenous groups > 2.6.1  Transaminases > 2.6.1.19  4-aminobutyrate---2-oxoglutarate transaminase
Enzymes > 2. Transferases > 2.6  Transferring nitrogenous groups > 2.6.1  Transaminases > 2.6.1.22  (S)-3-amino-2-methylpropionate transaminase
Amino acid related enzymes > Aminotransferase (transaminase) > Class III

[Genes in model organisms]
Homo sapiens (human): ABAT
Mus musculus (house mouse): Abat
Drosophila melanogaster (fruit fly): Gabat
Caenorhabditis elegans (nematode): gta-1
Saccharomyces cerevisiae (budding yeast): UGA1
Rattus norvegicus (rat): Abat
Danio rerio (zebrafish): abat
Schizosaccharomyces pombe (fission yeast): uga1

[Cross-references]
COG: COG0160
GO: 0003867 0047298

[References]
Tamaki N et al. Purification, properties, and sequencing of aminoisobutyrate aminotransferases from rat liver. Methods Enzymol 324:376-89 (2000) doi:10.1016/S0076-6879(00)24247-X
